Regulator: WNT5A
Type: protein
Organism: Homo sapiens
Identifier: P41221
Protein name: Protein Wnt-5a

Targets:
1. WNT5A up-regulates the activity of DVL1 (indirect). PMID 21078818
2. WNT5A up-regulates GSK3B (indirect). PMID 21078818
3. WNT5A up-regulates the activity of MYF5 (indirect). PMID 9753670
4. WNT5A up-regulates the activity of MYOD1 (indirect). PMID 9753670
5. WNT5A down-regulates AXIN1 (indirect); target in GSK3B/Axin/APC. PMID 21078818
6. WNT5A down-regulates the activity of GSK3B/Axin/APC (complex) (indirect). PMID 21078818
7. WNT5A down-regulates GSK3B/Axin/APC (complex) (indirect). PMID 21078818
8. WNT5A up-regulates the activity of FZD2 by binding. PMID 19008118
9. WNT5A up-regulates the activity of FZD3 by binding. PMID 16273260, PMID 21903638, PMID 15578921
10. WNT5A up-regulates the activity of FZD4 by binding. PMID 16602827
11. WNT5A up-regulates FZD5 by binding. PMID 9054360
12. WNT5A up-regulates the activity of FZD6 by binding. PMID 16273260
13. WNT5A up-regulates the activity of Frizzled (protein family) by binding. PMID 18697834, PMID 16273260
14. WNT5A up-regulates the activity of LRP6 by binding. PMID 15578921
15. WNT5A up-regulates ROR1 by binding. PMID 26690702, PMID 22343533, PMID 23151663
16. WNT5A up-regulates ROR2 by binding. PMID 26690702
17. WNT5A up-regulates RYK by binding. PMID 22773843
18. WNT5A down-regulates FZD2 by binding. PMID 19910923, PMID 2808370